U2af2 (MGI:MGI:98886)
Organism: Mus musculus
Type: Gene Ontology causal activity model

Other statements:
- U2af2 (located in nuclear speck) [sequence orthology: PMID 21984414]